MNXR168899: sphingolipid 4-desaturase

Reaction: 2 Fe(II)-[cytochrome b5] (MNXM1090125) + an N-acylsphinganine (MNXM1364529) + O2 (MNXM735438) = 2 Fe(III)-[cytochrome b5] (MNXM1090126) + an N-acylsphing-4-enine (MNXM1364138) + 2 H2O (WATER)
Not balanced or not checked.
Compounds:
- Fe(II)-[cytochrome b5] (MNXM1090125; rheaG:10438)
- an N-acylsphinganine (MNXM1364529; chebi:31488), C19H38NO3*, charge 0, SMILES [*]C(=O)N[C@@H](CO)[C@H](O)CCCCCCCCCCCCCCC
- O2 (MNXM735438; chebi:15379), O2, charge 0, SMILES O=O
- Fe(III)-[cytochrome b5] (MNXM1090126; rheaG:10439)
- an N-acylsphing-4-enine (MNXM1364138; chebi:52639), C19H36NO3*, charge 0, SMILES [*]C(=O)N[C@@H](CO)[C@H](O)/C=C/CCCCCCCCCCCCC
- H2O (WATER; mnx:WATER), H2O, charge 0, SMILES [H]O[H]
EC numbers: 1.14.19.17 (sphingolipid 4-desaturase)

The same reaction in each source database:
- Rhea 46544: an N-acylsphinganine + 2 Fe(II)-[cytochrome b5] + O2 + 2 H(+) = an N-acylsphing-4-enine + 2 Fe(III)-[cytochrome b5] + 2 H2O
